MNXR170115: reaction in the MetaNetX namespace

Reaction: AH2 + 2-(5Z,8Z,11Z,14Z)-eicosatetraenoyl-sn-glycero-3-phosphoethanolamine + O2 = A + 2-[(11R)-hydroxy-(5Z,8Z,12E,14Z)-eicosatetraenoyl]-sn-glycero-3-phosphoethanolamine + H2O
Not balanced or not checked.
Compounds:
- AH2 (MNXM1105763; chebi:17499), H4*, charge 0, SMILES [H][*]([H])([H])[H]
- 2-(5Z,8Z,11Z,14Z)-eicosatetraenoyl-sn-glycero-3-phosphoethanolamine (MNXM60792; chebi:76091), C25H44NO7P, charge 0, SMILES CCCCC/C=C\C/C=C\C/C=C\C/C=C\CCCC(=O)O[C@H](CO)COP(=O)([O-])OCC[NH3+]
- O2 (MNXM735438; chebi:15379), O2, charge 0, SMILES O=O
- A (MNXM35; chebi:13193), H4*, charge 0, SMILES [H][*]([H])([H])[H]
- 2-[(11R)-hydroxy-(5Z,8Z,12E,14Z)-eicosatetraenoyl]-sn-glycero-3-phosphoethanolamine (MNXM745319; chebi:137580), C25H44NO8P, charge 0, SMILES CCCCC/C=C\C=C\[C@H](O)C/C=C\C/C=C\CCCC(=O)O[C@H](CO)COP(=O)([O-])OCC[NH3+]
- H2O (WATER; mnx:WATER), H2O, charge 0, SMILES [H]O[H]

The same reaction in each source database:
- Rhea 53672: 2-(5Z,8Z,11Z,14Z)-eicosatetraenoyl-sn-glycero-3-phosphoethanolamine + AH2 + O2 = 2-[(11R)-hydroxy-(5Z,8Z,12E,14Z)-eicosatetraenoyl]-sn-glycero-3-phosphoethanolamine + A + H2O
